Cox5a: innate immunity interactions
Curated in InnateDB. Organism: Mus musculus.

- Cox5a interacts with Tal1 (physical association; Cox5a dna). chromatin immunoprecipitation assay, hematopoietic progenitor cell, hematopoietic cell line, PMID 19346495